AFF2 (Homo sapiens): relations recorded in Comparative Toxicogenomics Database
Pathway Commons computed the links between genes from records about chemicals. Many just mean that two genes share a chemical or a treatment in the cited papers.

AFF2 has its expression controlled by NOG [PMID 27188386].
AFF2 has its state changed by CXCL8 [PMID 25435355, 28238931]; HSPA1A [PMID 25435355, 31730894].
AFF2 is affected by Aflatoxin B2 alpha [PMID 30157460]; O-methyleugenol [PMID 32234424]; aflatoxin B1 [PMID 27153756]; benzo[a]pyrene [PMID 25435355, 27901495, 30157460]; benzo[e]pyrene [PMID 30157460]; bis(2-ethylhexyl) phthalate [PMID 31163220]; bisphenol A [PMID 31601247]; cadmium atom [PMID 35301059]; cisplatin [PMID 27594783]; dorsomorphin [PMID 27188386]; fonofos [PMID 22847954]; fulvestrant [PMID 31601247]; methapyrilene [PMID 30157460]; ozone [PMID 35430440]; parathion [PMID 22847954]; propanal [PMID 26079696]; sunitinib [PMID 31533062]; terbufos [PMID 22847954]; torcetrapib [PMID 23228038]; triclosan [PMID 30510588]; valproic acid [PMID 26272509, 27188386].